DasR regulon
Rhodococcus opacus B4, RegPrecise 3

Biological process: N-acetylglucosamine utilization
Effector: Glucosamine-6-phosphate
Regulator family: GntR/Others
Regulator locus tag: ROP_12560
Regulog: DasR - Nocardiaceae
Regulator type: Transcription factor
Regulation mode: repressor
Size: 8 genes in 2 operons
Method: comparative genomics reconstruction; positions are relative to the first gene's start codon

Regulated operons:
Operon nagE_B-nagE_A
  Site: TCCGGTCATAACCAGT at -123 (score 5.9)
  nagE_B (ROP_12540): PTS system, N-acetylglucosamine-specific IIB component
  nagE_A (ROP_12550): PTS system, N-acetylglucosamine-specific IIA component (EC 2.7.1.69)
Operon nagE-ptsH-ptsI-nagA-nagB-cutC
  Site: ACTGGTTATGACCGGA at -140 (score 5.9)
  nagE (ROP_12530): PTS system, N-acetylglucosamine-specific IIB component (EC 2.7.1.69) / PTS system, N-acetylglucosamine-specific IIC component (EC 2.7.1.69)
  ptsH (ROP_12520): Phosphotransferase system, phosphocarrier protein HPr
  ptsI (ROP_12510): Phosphoenolpyruvate-protein phosphotransferase of PTS system (EC 2.7.3.9)
  nagA (ROP_12500): N-acetylglucosamine-6-phosphate deacetylase (EC 3.5.1.25)
  nagB (ROP_12490): Glucosamine-6-phosphate deaminase (EC 3.5.99.6)
  cutC (ROP_12480): Cytoplasmic copper homeostasis protein cutC
